A lipid-related gene of Arabidopsis thaliana (LIPID MAPS Proteome Database).

EC Number: 3.1.1.-
Similarity: Belongs to the 'GDSL' lipolytic enzyme family. {ECO:0000305}.
Subcellular Location: Secreted {ECO:0000305}.
BioCyc pathways: sinapate ester biosynthesis
GO function: hydrolase activity, acting on ester bonds (IEA)
GO process: lipid catabolic process (IEA)
GO component: extracellular region (IEA); vacuole (IDA)
Domains: Lipase, GDSL

This is AT1G28580, GDSL esterase/lipase (Arabidopsis thaliana).